# Cyheptamide (USAN/INN)
KEGG drug D03628

Properties:
* Formula: C16H15NO
* Exact mass: 237.1154
* Mol weight: 237.30

Efficacy:
* Anticonvulsant

Cross-references:
* CAS: 7199-29-3
* PubChem: 17397732
* LigandBox: D03628
* NIKKAJI: J8.907I
